Regulatory pathway of SOAT1 with other components
Targeting Pathways Implicated in Cholesterol Metabolism for Novel Cancer Therapy. Yi Zhou, et al. Cancers (Basel). 2026 Feb;18(3). PMC12896992, F7

Regulatory pathway of SOAT1 with other components. Various factors activate the SCA/SREBP encapsulated in SOAT1 and INSIG, which translocate to Golgi. There, INSIG dissociates, and the rest of the complex translocates to the nucleus, where it activates the cholesterol biosynthesis. Along with this, it also activates SRF and RAS, which promote cancer. Abbreviations: ER, endoplasmic reticulum; INSIG, insulin-induced gene protein; Ras, rat sarcoma virus; SCAP, SREBP cleavage-activating protein; SOAT1, sterol O-acyltransferase 1; SRF, serum response factor; SREBP, sterol regulatory element-binding protein; SREBP2, sterol regulatory element-binding protein 2; TAZ, transcriptional co-activator with PDZ-binding motif; YAP, Yes-associated protein
